A biochemical reaction

## Equation
6-Oxocampestanol + Oxygen + NADPH <=> Cathasterone + NADP+ + H2O

## Compounds
- H2O (C00001, H2O)
- NADPH (C00005, C21H30N7O17P3)
- NADP+ (C00006, C21H29N7O17P3)
- Oxygen (C00007, O2)
- 6-Oxocampestanol (C15789, C28H48O2)
- Cathasterone (C15790, C28H48O3)

## Substrate-product pairs
- NADPH / NADP+ (RC00001)
- 6-Oxocampestanol / Cathasterone (RC00773)

## Pathways
- Brassinosteroid biosynthesis (map00905)
- Metabolic pathways (map01100)
- Biosynthesis of secondary metabolites (map01110)

This reaction is 6-oxocampestanol,NADPH:brassinosteroid C22alpha-hydroxylase.
KEGG reaction R07430

## Enzymes
- (EC 1.14.13.-)

## Orthologs
- steroid 22S-hydroxylase (CYP90B, DWF4, K09587): Arabidopsis DWF4
